Glutathione
Caenorhabditis elegans, Comparative Toxicogenomics Database, MeSH D005978

Interactions in context:
- Glutathione inhibits the reaction [DAF-16 gene mutant form results in increased susceptibility to Sodium Selenite] (PMID 24406377)
- DAF-18 gene mutant form results in decreased susceptibility to Glutathione (PMID 24406377)
- DJR-1.1 mutant form results in decreased abundance of Glutathione (PMID 24452053)
- GLRX-21 protein inhibits the reaction [Glutathione results in decreased susceptibility to Selenium] (PMID 20833709)
- PDR-1 mutant form results in decreased abundance of Glutathione (PMID 24452053)
- PINK-1 gene mutant form results in decreased susceptibility to Glutathione (PMID 24406377)
- PINK-1 mutant form results in decreased abundance of Glutathione (PMID 24452053)

Effects on cell and tissue processes:
- GSR-1 protein affects the reaction [[juglone results in increased detection of oxidative stress] which results in decreased abundance of Glutathione], in Body Regions (PMID 23593298)
- [juglone results in increased detection of oxidative stress] which results in decreased abundance of Glutathione, in Body Regions (PMID 23593298)
- ACS-17 protein affects the reaction [[Copper Sulfate affects glutathione metabolic process] which results in decreased abundance of Glutathione], in Body Regions (PMID 39753188)
- [Arsenates affects glutathione metabolic process] which results in increased abundance of Glutathione, in Body Regions (PMID 35782638)
- [Cacodylic Acid affects glutathione metabolic process] which affects the abundance of Glutathione, in Body Regions (PMID 35782638)
- [Copper affects glutathione metabolic process] which results in decreased abundance of Glutathione, in Body Regions (PMID 36918407)
- [Copper Sulfate affects glutathione metabolic process] which results in decreased abundance of Glutathione, in Body Regions (PMID 39753188)
- ferrostatin-1 inhibits the reaction [[Copper Sulfate affects glutathione metabolic process] which results in decreased abundance of Glutathione], in Body Regions (PMID 39753188)
- FTN-1 protein affects the reaction [[Copper Sulfate affects glutathione metabolic process] which results in decreased abundance of Glutathione], in Body Regions (PMID 39753188)
- GPX-1 protein affects the reaction [[Copper Sulfate affects glutathione metabolic process] which results in decreased abundance of Glutathione], in Body Regions (PMID 39753188)
- [Methylmercury Compounds affects glutathione metabolic process] which results in decreased abundance of Glutathione, in Body Regions, Intracellular Space (PMID 34905692)
- NRDE-2 protein affects the reaction [[Methylmercury Compounds affects glutathione metabolic process] which results in decreased abundance of Glutathione], in Body Regions, Intracellular Space (PMID 34905692)
- PASH-1 protein affects the reaction [[Methylmercury Compounds affects glutathione metabolic process] which results in decreased abundance of Glutathione], in Body Regions, Intracellular Space (PMID 34905692)
- RRF-1 protein affects the reaction [[Methylmercury Compounds affects glutathione metabolic process] which results in decreased abundance of Glutathione], in Body Regions, Intracellular Space (PMID 34905692)
- RRF-3 protein affects the reaction [[Methylmercury Compounds affects glutathione metabolic process] which results in decreased abundance of Glutathione], in Body Regions, Intracellular Space (PMID 34905692)
- [Silicon Dioxide results in increased glutathione metabolic process] which results in decreased abundance of Glutathione, in Tissues (PMID 32147635)
- [[sodium arsenite results in increased abundance of arsenite] which affects glutathione metabolic process] which results in increased abundance of Glutathione, in Body Regions (PMID 23534459)
